Protoporphyrin-IX biosynthesis in Chloroflexus aggregans (strain MD-66 / DSM 9485)

Class: Porphyrin-containing compound metabolism

Sub-pathway: 5-aminolevulinate from L-glutamyl-tRNA(Glu)
Step 1 of 2: Glutamyl-tRNA reductase, gene hemA (Cagg_1288), UniProt B8G817, EC 1.2.1.70
  (S)-4-amino-5-oxopentanoate + tRNA(Glu) + NADP(+) = L-glutamyl-tRNA(Glu) + NADPH + H(+) [RHEA:12344]
  Function: Catalyzes the NADPH-dependent reduction of glutamyl-tRNA(Glu) to glutamate 1-semialdehyde (GSA).
  Evidence for the pathway: by sequence model
Step 2 of 2: Glutamate-1-semialdehyde 2,1-aminomutase, gene hemL (Cagg_1293), UniProt B8G822, EC 5.4.3.8
  (S)-4-amino-5-oxopentanoate = 5-aminolevulinate [RHEA:14265]
  Cofactors: pyridoxal 5'-phosphate
  Location: Cytoplasm
  Evidence for the pathway: by sequence model

Sub-pathway: coproporphyrinogen-III from 5-aminolevulinate
Step 4 of 4: Uroporphyrinogen decarboxylase, gene hemE (Cagg_1292), UniProt B8G821, EC 4.1.1.37
  uroporphyrinogen III + 4 H(+) = coproporphyrinogen III + 4 CO2 [RHEA:19865]
  Location: Cytoplasm
  Evidence for the pathway: by sequence model
